Organism: Homo sapiens
Source: UbiBrowser, known E3 ligase substrates

Substrates (15):
- AMFR (autocrine motility factor receptor): PMID 24810856
- CIC (capicua transcriptional repressor): PMID 33115448
- ESR1 (estrogen receptor 1): PMID 17418098
- KEAP1 (kelch like ECH associated protein 1): PMID 31953436
- KLF5 (KLF transcription factor 5): PMID 21542805
- MAVS (mitochondrial antiviral signaling protein): PMID 22626058
- MTA1 (metastasis associated 1): PMID 30118695
- NONO (non-POU domain containing octamer binding): PMID 38303029
- PTEN (phosphatase and tensin homolog): PMID 32196840
- RIGI (RNA sensor RIG-I): PMID 20485506
- RIPK3 (receptor interacting serine/threonine kinase 3): PMID 33953350
- SFN (stratifin): PMID 22199232
- TRAF2 (TNF receptor associated factor 2): PMID 32024699
- TRIM25 (tripartite motif containing 25)
- ZFHX3 (zinc finger homeobox 3): PMID 22452784

E3 family: RING
E3 ubiquitin ligase: TRIM25 (tripartite motif containing 25)
